Curated chemical-gene interactions, Comparative Toxicogenomics Database (part 4 of 4)
Organism: Mus musculus

- ADORA2B protein promotes the reaction [[the compound results in increased lipid oxidation] which results in increased abundance of Malondialdehyde], in Chondrocytes, Cell Line, Tumor (PMID 38174997)
- MYC protein inhibits the reaction [[the compound results in increased lipid oxidation] which results in increased abundance of Malondialdehyde], in Chondrocytes, Cell Line, Tumor (PMID 38174997)
- the compound results in increased lipid oxidation, in Chondrocytes, Cell Line, Tumor (PMID 38174997)
- the compound results in increased lipid oxidation, in Hepatocytes, Cell Line, Transformed (PMID 39047806)
- the compound results in increased lipid oxidation, in Myocytes, Cardiac, Cells, Cultured (PMID 38906502)
- [the compound results in increased lipid oxidation] which results in increased abundance of Malondialdehyde, in Chondrocytes, Cell Line, Tumor (PMID 38174997)
- salvianolic acid A inhibits the reaction [the compound results in increased lipid oxidation], in Hepatocytes, Cell Line, Transformed (PMID 39047806)
- TFRC protein affects the reaction [the compound results in increased lipid oxidation], in Myocytes, Cardiac, Cells, Cultured (PMID 38906502)
- ursodoxicoltaurine inhibits the reaction [the compound results in increased lipid oxidation], in Myocytes, Cardiac, Cells, Cultured (PMID 38906502)
- [Diclofenac results in decreased long-chain fatty acid-CoA ligase activity] which results in decreased metabolism of the compound, in Liver, Mitochondria (PMID 19391105)
- [[Cadmium Chloride results in increased abundance of Cadmium] which affects mitochondrial membrane] which results in decreased abundance of the compound, in Insulin-Secreting Cells, Cells, Cultured, Mitochondrial Membranes (PMID 33038468)
- [[lead nitrate results in increased abundance of Lead] which affects mitochondrial membrane] which results in decreased abundance of the compound, in Insulin-Secreting Cells, Cells, Cultured, Mitochondrial Membranes (PMID 33038468)
- amlexanox inhibits the reaction [the compound results in increased natural killer cell activation], in Killer Cells, Natural, Cells, Cultured (PMID 32905826)
- the compound results in increased natural killer cell activation, in Killer Cells, Natural, Cells, Cultured (PMID 32905826)
- carnosol inhibits the reaction [the compound results in increased negative regulation of cell population proliferation], in Liver, Hepatocytes, Cell Line (PMID 34678374)
- the compound results in increased negative regulation of cell population proliferation, in Liver, Hepatocytes, Cell Line (PMID 34678374)
- carnosol inhibits the reaction [the compound results in increased negative regulation of mitochondrial membrane potential], in Liver, Hepatocytes, Cell Line, Mitochondria (PMID 34678374)
- the compound results in increased negative regulation of mitochondrial membrane potential, in Liver, Hepatocytes, Cell Line, Mitochondria (PMID 34678374)
- PRDX3 protein inhibits the reaction [the compound results in increased negative regulation of mitochondrial membrane potential], in Liver, Hepatocytes, Cell Line, Mitochondria (PMID 34678374)
- PRDX3 protein promotes the reaction [carnosol inhibits the reaction [the compound results in increased negative regulation of mitochondrial membrane potential]], in Liver, Hepatocytes, Cell Line, Mitochondria (PMID 34678374)
- [the compound results in decreased ovarian follicle development] which results in increased ovarian follicle atresia, in Ovarian Follicle (PMID 40023272)
- the compound results in increased ovarian follicle atresia, in Ovarian Follicle (PMID 40023272)
- the compound results in decreased ovarian follicle development, in Ovarian Follicle (PMID 40023272)
- carnosol inhibits the reaction [the compound results in increased positive regulation of apoptotic process], in Liver, Hepatocytes, Cell Line (PMID 34678374)
- the compound results in increased positive regulation of apoptotic process, in Liver, Hepatocytes, Cell Line (PMID 34678374)
- PRDX3 protein inhibits the reaction [the compound results in increased positive regulation of apoptotic process], in Liver, Hepatocytes, Cell Line (PMID 34678374)
- obeticholic acid inhibits the reaction [the compound results in decreased positive regulation of ATP biosynthetic process], in Kidney Tubules, Proximal, Epithelial Cells, Cells, Cultured (PMID 26655953)
- the compound results in decreased positive regulation of ATP biosynthetic process, in Kidney Tubules, Proximal, Epithelial Cells, Cells, Cultured (PMID 26655953)
- obeticholic acid inhibits the reaction [the compound results in increased positive regulation of cell death], in Kidney Tubules, Proximal, Epithelial Cells, Cells, Cultured (PMID 26655953)
- the compound results in increased positive regulation of cell death, in Kidney Tubules, Proximal, Epithelial Cells, Cells, Cultured (PMID 26655953)
- carnosol inhibits the reaction [the compound results in increased positive regulation of hydrogen peroxide biosynthetic process], in Liver, Hepatocytes, Cell Line (PMID 34678374)
- the compound results in increased positive regulation of hydrogen peroxide biosynthetic process, in Liver, Hepatocytes, Cell Line (PMID 34678374)
- 7,14-dihydroxydocosa-4,8,10,12,16,19-hexaenoic acid inhibits the reaction [the compound results in increased positive regulation of IRE1-mediated unfolded protein response], in Hepatocytes, Cells, Cultured (PMID 29414781)
- the compound results in increased positive regulation of IRE1-mediated unfolded protein response, in Hepatocytes, Cells, Cultured (PMID 29414781)
- Thapsigargin inhibits the reaction [7,14-dihydroxydocosa-4,8,10,12,16,19-hexaenoic acid inhibits the reaction [the compound results in increased positive regulation of IRE1-mediated unfolded protein response]], in Hepatocytes, Cells, Cultured (PMID 29414781)
- carnosol inhibits the reaction [the compound results in increased positive regulation of lipid storage], in Liver, Hepatocytes, Cell Line (PMID 34678374)
- obeticholic acid inhibits the reaction [the compound results in increased positive regulation of lipid storage], in Kidney Tubules, Proximal, Epithelial Cells, Cells, Cultured (PMID 26655953)
- the compound results in increased positive regulation of lipid storage, in Kidney Tubules, Proximal, Epithelial Cells, Cells, Cultured (PMID 26655953)
- the compound results in increased positive regulation of lipid storage, in Liver, Hepatocytes, Cell Line (PMID 34678374)
- CA 074 methyl ester inhibits the reaction [the compound results in increased positive regulation of NLRP3 inflammasome complex assembly], in Microvessels, Endothelial Cells, Cells, Cultured (PMID 27689324)
- the compound results in increased positive regulation of NLRP3 inflammasome complex assembly, in Microvessels, Endothelial Cells, Cells, Cultured (PMID 27689324)
- the compound results in decreased positive regulation of p38MAPK cascade, in Myoblasts, Macrophages, Cell Line (PMID 25614714)
- the compound results in increased positive regulation of p38MAPK cascade, in Placenta (PMID 31152847)
- Quercetin inhibits the reaction [the compound results in decreased positive regulation of p38MAPK cascade], in Myoblasts, Macrophages, Cell Line (PMID 25614714)
- the compound inhibits the reaction [INS1 protein results in increased positive regulation of protein kinase B signaling], in Muscle, Skeletal, Muscle Cells, Cell Line (PMID 24651439)
- RNASEL protein inhibits the reaction [the compound inhibits the reaction [INS1 protein results in increased positive regulation of protein kinase B signaling]], in Muscle, Skeletal, Muscle Cells, Cell Line (PMID 24651439)
- carnosol inhibits the reaction [the compound results in increased positive regulation of reactive oxygen species biosynthetic process], in Liver, Hepatocytes, Cell Line, Mitochondria (PMID 34678374)
- obeticholic acid inhibits the reaction [the compound results in increased positive regulation of reactive oxygen species biosynthetic process], in Kidney Tubules, Proximal, Epithelial Cells, Cells, Cultured (PMID 26655953)
- the compound results in increased positive regulation of reactive oxygen species biosynthetic process, in Kidney Tubules, Proximal, Epithelial Cells, Cells, Cultured (PMID 26655953)
- the compound results in increased positive regulation of reactive oxygen species biosynthetic process, in Liver, Hepatocytes, Cell Line, Mitochondria (PMID 34678374)
- PRDX3 protein inhibits the reaction [the compound results in increased positive regulation of reactive oxygen species biosynthetic process], in Liver, Hepatocytes, Cell Line, Mitochondria (PMID 34678374)
- PRDX3 protein promotes the reaction [carnosol inhibits the reaction [the compound results in increased positive regulation of reactive oxygen species biosynthetic process]], in Liver, Hepatocytes, Cell Line, Mitochondria (PMID 34678374)
- 7,14-dihydroxydocosa-4,8,10,12,16,19-hexaenoic acid inhibits the reaction [the compound results in increased positive regulation of sequestering of triglyceride], in Hepatocytes, Cells, Cultured (PMID 29414781)
- ATP2A2 protein promotes the reaction [7,14-dihydroxydocosa-4,8,10,12,16,19-hexaenoic acid inhibits the reaction [the compound results in increased positive regulation of sequestering of triglyceride]], in Hepatocytes, Cells, Cultured (PMID 29414781)
- the compound results in increased positive regulation of sequestering of triglyceride, in Hepatocytes, Cells, Cultured (PMID 29414781)
- Thapsigargin inhibits the reaction [7,14-dihydroxydocosa-4,8,10,12,16,19-hexaenoic acid inhibits the reaction [the compound results in increased positive regulation of sequestering of triglyceride]], in Hepatocytes, Cells, Cultured (PMID 29414781)
- CA 074 methyl ester inhibits the reaction [the compound results in increased positive regulation of vascular permeability], in Microvessels, Endothelial Cells, Cells, Cultured (PMID 27689324)
- Glycyrrhizic Acid inhibits the reaction [the compound results in increased positive regulation of vascular permeability], in Microvessels, Endothelial Cells, Cells, Cultured (PMID 27689324)
- L 709049 analog inhibits the reaction [the compound results in increased positive regulation of vascular permeability], in Microvessels, Endothelial Cells, Cells, Cultured (PMID 27689324)
- the compound results in increased positive regulation of vascular permeability, in Microvessels, Endothelial Cells, Cells, Cultured (PMID 27689324)
- baicalin inhibits the reaction [the compound results in increased reactive oxygen species biosynthetic process], in Liver, Cell Line (PMID 29031535)
- the compound results in increased reactive oxygen species biosynthetic process, in Liver, Cell Line (PMID 29031535)
- the compound results in increased reactive oxygen species biosynthetic process, in Hepatocytes, Cell Line (PMID 30208301)
- trigonelline inhibits the reaction [the compound results in increased reactive oxygen species biosynthetic process], in Hepatocytes, Cell Line (PMID 30208301)
- ursodoxicoltaurine inhibits the reaction [the compound results in increased reactive oxygen species biosynthetic process], in Liver, Cell Line (PMID 29031535)
- 2-(4-morpholinyl)-8-phenyl-4H-1-benzopyran-4-one affects the reaction [ADORA2B protein affects the reaction [[the compound results in increased reactive oxygen species metabolic process] which results in increased abundance of Reactive Oxygen Species]], in Chondrocytes, Cell Line, Tumor (PMID 38174997)
- 2-(4-morpholinyl)-8-phenyl-4H-1-benzopyran-4-one promotes the reaction [[the compound results in increased reactive oxygen species metabolic process] which results in increased abundance of Reactive Oxygen Species], in Chondrocytes, Cell Line, Tumor (PMID 38174997)
- 4-(4-fluorophenyl)sulfonyl-5-methylthio-2-phenyloxazole analog inhibits the reaction [[[the compound co-treated with Lipopolysaccharides] affects reactive oxygen species metabolic process] which results in increased abundance of Reactive Oxygen Species], in Macrophages, Cells, Cultured, Mitochondria (PMID 29650965)
- 4-(4-fluorophenyl)sulfonyl-5-methylthio-2-phenyloxazole inhibits the reaction [[[the compound co-treated with Lipopolysaccharides] affects reactive oxygen species metabolic process] which results in increased abundance of Reactive Oxygen Species], in Macrophages, Cells, Cultured, Mitochondria (PMID 29650965)
- ADORA2B protein affects the reaction [[the compound results in increased reactive oxygen species metabolic process] which results in increased abundance of Reactive Oxygen Species], in Chondrocytes, Cell Line, Tumor (PMID 38174997)
- ADORA2B protein inhibits the reaction [MYC protein inhibits the reaction [[the compound results in increased reactive oxygen species metabolic process] which results in increased abundance of Reactive Oxygen Species]], in Chondrocytes, Cell Line, Tumor (PMID 38174997)
- ADORA2B protein promotes the reaction [[the compound results in increased reactive oxygen species metabolic process] which results in increased abundance of Reactive Oxygen Species], in Chondrocytes, Cell Line, Tumor (PMID 38174997)
- [Cadmium co-treated with the compound] results in increased reactive oxygen species metabolic process, in Spermatocytes, Cell Line, Transformed (PMID 36084736)
- [[Cadmium co-treated with the compound] results in increased reactive oxygen species metabolic process] which results in increased abundance of Reactive Oxygen Species, in Spermatocytes, Cell Line, Transformed (PMID 36084736)
- decabromobiphenyl ether promotes the reaction [[[osteum co-treated with the compound] affects reactive oxygen species metabolic process] which results in increased abundance of Reactive Oxygen Species], in Liver (PMID 34757160)
- MYC protein inhibits the reaction [[the compound results in increased reactive oxygen species metabolic process] which results in increased abundance of Reactive Oxygen Species], in Chondrocytes, Cell Line, Tumor (PMID 38174997)
- [osteum co-treated with the compound] affects reactive oxygen species metabolic process, in Liver (PMID 34757160)
- [[osteum co-treated with the compound] affects reactive oxygen species metabolic process] which results in increased abundance of Reactive Oxygen Species, in Liver (PMID 34757160)
- [osteum co-treated with the compound] promotes the reaction [[decabromobiphenyl ether affects reactive oxygen species metabolic process] which results in increased abundance of Reactive Oxygen Species], in Liver (PMID 34757160)
- the compound affects reactive oxygen species metabolic process, in Hepatocytes, Cell Line (PMID 37271273)
- [the compound affects reactive oxygen species metabolic process] which results in increased abundance of Reactive Oxygen Species, in Hepatocytes, Cell Line (PMID 37271273)
- [the compound co-treated with Ethanol] affects reactive oxygen species metabolic process, in Hepatocytes, Cell Line (PMID 37271273)
- [[the compound co-treated with Ethanol] affects reactive oxygen species metabolic process] which results in increased abundance of Reactive Oxygen Species, in Hepatocytes, Cell Line (PMID 37271273)
- [the compound co-treated with Lipopolysaccharides] affects reactive oxygen species metabolic process, in Macrophages, Cells, Cultured, Mitochondria (PMID 29650965)
- [[the compound co-treated with Lipopolysaccharides] affects reactive oxygen species metabolic process] which results in increased abundance of Reactive Oxygen Species, in Macrophages, Cells, Cultured, Mitochondria (PMID 29650965)
- the compound results in increased reactive oxygen species metabolic process, in Chondrocytes, Cell Line, Tumor (PMID 38174997)
- [the compound results in increased reactive oxygen species metabolic process] which results in increased abundance of Reactive Oxygen Species, in Chondrocytes, Cell Line, Tumor (PMID 38174997)
- phenyl-N-tert-butylnitrone inhibits the reaction [[[Cadmium co-treated with the compound] results in increased reactive oxygen species metabolic process] which results in increased abundance of Reactive Oxygen Species], in Spermatocytes, Cell Line, Transformed (PMID 36084736)
- [trigonelline inhibits the reaction [the compound affects regulation of autophagy]] which affects regulation of autophagosome maturation, in Hepatocytes, Cell Line (PMID 30208301)
- the compound affects regulation of autophagy, in Hepatocytes, Cell Line (PMID 30208301)
- trigonelline inhibits the reaction [the compound affects regulation of autophagy], in Hepatocytes, Cell Line (PMID 30208301)
- morroniside inhibits the reaction [[the compound affects regulation of cholesterol metabolic process] which results in increased abundance of Cholesterol], in Kidney Tubules, Epithelial Cells, Cell Line (PMID 34485530)
- [the compound affects regulation of cholesterol metabolic process] which results in increased abundance of Cholesterol, in Kidney Tubules, Epithelial Cells, Cell Line (PMID 34485530)
- PPARGC1A affects the reaction [morroniside inhibits the reaction [[the compound affects regulation of cholesterol metabolic process] which results in increased abundance of Cholesterol]], in Kidney Tubules, Epithelial Cells, Cell Line (PMID 34485530)
- [triptolide affects regulation of metabolic process] which results in increased abundance of the compound, in Liver (PMID 32835833)
- 4-(4-fluorophenyl)sulfonyl-5-methylthio-2-phenyloxazole analog inhibits the reaction [[the compound co-treated with Lipopolysaccharides] affects regulation of mitochondrial membrane potential], in Macrophages, Cells, Cultured, Mitochondria (PMID 29650965)
- 4-(4-fluorophenyl)sulfonyl-5-methylthio-2-phenyloxazole inhibits the reaction [[the compound co-treated with Lipopolysaccharides] affects regulation of mitochondrial membrane potential], in Macrophages, Cells, Cultured, Mitochondria (PMID 29650965)
- the compound affects regulation of mitochondrial membrane potential, in Hepatocytes, Cell Line (PMID 30208301)
- [the compound co-treated with Lipopolysaccharides] affects regulation of mitochondrial membrane potential, in Macrophages, Cells, Cultured, Mitochondria (PMID 29650965)
- trigonelline inhibits the reaction [the compound affects regulation of mitochondrial membrane potential], in Hepatocytes, Cell Line (PMID 30208301)
- morroniside inhibits the reaction [[the compound affects regulation of triglyceride metabolic process] which results in increased abundance of Triglycerides], in Kidney Tubules, Epithelial Cells, Cell Line (PMID 34485530)
- [the compound affects regulation of triglyceride metabolic process] which results in increased abundance of Triglycerides, in Kidney Tubules, Epithelial Cells, Cell Line (PMID 34485530)
- [diosbulbin B results in increased response to chemical] which affects the abundance of the compound, in Plasma (PMID 32148032)
- [diosbulbin B results in increased response to chemical] which results in decreased abundance of the compound, in Liver (PMID 32148032)
- candesartan inhibits the reaction [the compound results in increased response to oxidative stress], in Pancreas, Cell Line (PMID 20667613)
- candesartan inhibits the reaction [the compound results in increased response to oxidative stress], in Islets of Langerhans, Cell Line (PMID 20667613)
- the compound results in increased response to oxidative stress, in Islets of Langerhans, Cells, Cultured (PMID 20667613)
- the compound results in increased response to oxidative stress, in Pancreas, Cell Line (PMID 20667613)
- the compound results in increased response to oxidative stress, in Insulin-Secreting Cells, Cells, Cultured (PMID 19713141)
- Telmisartan inhibits the reaction [the compound results in increased response to oxidative stress], in Insulin-Secreting Cells, Cells, Cultured (PMID 19713141)
- METTL3 protein affects the reaction [the compound promotes the reaction [[[Cadmium results in increased RNA modification] which results in increased abundance of N-methyladenosine] which results in increased methylation of STRA8 mRNA]], in Spermatocytes (PMID 36084736)
- the compound promotes the reaction [[Cadmium results in increased RNA modification] which results in increased abundance of N-methyladenosine], in Spermatocytes, Cell Line, Transformed (PMID 36084736)
- the compound promotes the reaction [[[Cadmium results in increased RNA modification] which results in increased abundance of N-methyladenosine] which results in increased methylation of STRA8 mRNA], in Spermatocytes (PMID 36084736)
- the compound results in increased RNA modification, in Spermatocytes, Cell Line, Transformed (PMID 36084736)
- [the compound results in increased RNA modification] which results in increased abundance of N-methyladenosine, in Spermatocytes, Cell Line, Transformed (PMID 36084736)
- [[the compound results in increased RNA modification] which results in increased abundance of N-methyladenosine] which results in increased methylation of STRA8 mRNA, in Spermatocytes (PMID 36084736)
- phenyl-N-tert-butylnitrone inhibits the reaction [the compound promotes the reaction [[Cadmium results in increased RNA modification] which results in increased abundance of N-methyladenosine]], in Spermatocytes, Cell Line, Transformed (PMID 36084736)
- the compound inhibits the reaction [morin results in decreased T-helper 17 cell lineage commitment], in T-Lymphocytes, Cells, Cultured (PMID 36121554)
- the compound inhibits the reaction [[morin results in decreased T-helper 17 cell lineage commitment] inhibits the reaction [RORC protein alternative form binds to IL17A promoter]], in T-Lymphocytes, Cells, Cultured (PMID 36121554)
- 3-methyladenine inhibits the reaction [trigonelline inhibits the reaction [the compound results in increased triglyceride biosynthetic process]], in Hepatocytes, Cell Line (PMID 30208301)
- 3-methyladenine promotes the reaction [the compound results in increased triglyceride biosynthetic process], in Hepatocytes, Cell Line (PMID 30208301)
- ATG7 protein affects the reaction [trigonelline inhibits the reaction [the compound results in increased triglyceride biosynthetic process]], in Hep G2 Cells (PMID 30208301)
- Chloroquine inhibits the reaction [trigonelline inhibits the reaction [the compound results in increased triglyceride biosynthetic process]], in Hepatocytes, Cell Line (PMID 30208301)
- Chloroquine promotes the reaction [the compound results in increased triglyceride biosynthetic process], in Hepatocytes, Cell Line (PMID 30208301)
- Everolimus inhibits the reaction [the compound results in increased triglyceride biosynthetic process], in Hepatocytes, Cell Line (PMID 30208301)
- [the compound co-treated with Oleic Acid] results in increased triglyceride biosynthetic process, in Hepatocytes, Cells, Cultured (PMID 31299271)
- the compound results in increased triglyceride biosynthetic process, in Hepatocytes, Cell Line (PMID 30208301)
- the compound results in increased triglyceride biosynthetic process, in Hep G2 Cells (PMID 30208301)
- trigonelline inhibits the reaction [the compound results in increased triglyceride biosynthetic process], in Hepatocytes, Cell Line (PMID 30208301)
- trigonelline inhibits the reaction [the compound results in increased triglyceride biosynthetic process], in Hep G2 Cells (PMID 30208301)
- amlexanox inhibits the reaction [[the compound affects triglyceride metabolic process] which results in increased abundance of Triglycerides], in Hepatocytes, Cells, Cultured (PMID 32905826)
- decabromobiphenyl ether promotes the reaction [[[osteum co-treated with the compound] affects triglyceride metabolic process] which results in increased abundance of Triglycerides], in Liver (PMID 34757160)
- [osteum co-treated with the compound] affects triglyceride metabolic process, in Liver (PMID 34757160)
- [[osteum co-treated with the compound] affects triglyceride metabolic process] which results in increased abundance of Triglycerides, in Liver (PMID 34757160)
- the compound affects triglyceride metabolic process, in Hepatocytes, Cells, Cultured (PMID 32905826)
- [the compound affects triglyceride metabolic process] which results in increased abundance of Triglycerides, in Hepatocytes, Cells, Cultured (PMID 32905826)

Compound: Palmitic Acid (MeSH D019308)
